Regulator: NRG1
Type: protein
Organism: Homo sapiens
Identifier: Q02297
Protein name: Pro-neuregulin-1, membrane-bound isoform

Targets:
- NRG1 up-regulates ERBB2 by binding. PMID 7514177
- NRG1 up-regulates ERBB3 by binding. PMID 7514177, PMID 7477375
- NRG1 up-regulates ERBB4 by binding. PMID 14967450
- NRG1 up-regulates ErbB receptor family (protein family) by binding. PMID 14967450